Left side:
- O-succinyl-L-serine [O-succinyl-L-serinate(1−)]: CHEBI:136856; formula C7H10NO6, charge -1; SMILES [NH3+][C@@H](COC(=O)CCC(=O)[O-])C(=O)[O-]
- hydrogen sulfide [hydrosulfide]: CHEBI:29919; formula HS, charge -1; SMILES [SH-]
Right side:
- L-cysteine [L-cysteine zwitterion]: CHEBI:35235; formula C3H7NO2S, charge 0; SMILES [NH3+][C@@H](CS)C(=O)[O-]
- succinate [succinate(2−)]: CHEBI:30031; formula C4H4O4, charge -2; SMILES O=C([O-])CCC(=O)[O-]
Reaction SMILES (left to right): [NH3+][C@@H](COC(=O)CCC(=O)[O-])C(=O)[O-].[H][S-]>>[NH3+][C@@H](CS)C(=O)[O-].O=C([O-])CCC(=O)[O-]
Status: approved, chemically balanced.

Enzymes curated in Swiss-Prot (3 proteins, 3 organisms):
- Schizosaccharomyces pombe (strain 972 / ATCC 24843) (Fission yeast): cys11, Cysteine synthase 1 (O59701; experimental; PMID:28581482)
- Aspergillus nidulans (strain FGSC A4 / ATCC 38163 / CBS 112.46 / NRRL 194 / M139) (Emericella nidulans): cysB, Cysteine synthase 1 (P50867; by similarity)
- Neurospora crassa (strain ATCC 24698 / 74-OR23-1A / CBS 708.71 / DSM 1257 / FGSC 987): cys-17, Cysteine synthase 1 (Q7RYW6; by similarity)

Literature: PMID:28581482

These participants make up RHEA:53816: O-succinyl-L-serine + hydrogen sulfide = L-cysteine + succinate
Gene Ontology function: GO:0141223 cysteine synthase activity, acting on O-succinyl-L-serine
